Association of PTPRT Mutations with Cancer Metastasis in Multiple Cancer Types
Association of PTPRT Mutations with Cancer Metastasis in Multiple Cancer Types. Chao Chen, et al. Biomed Res Int. 2022;2022:9386477. PMC9250438, F6

The potential mechanism of PTPRT underlying cancer metastasis. PTPRT mutations or hypermethylation of the promoter region leads to gene dysfunction, which in turn affects adhesion and aggregation between cells and leads to tumor invasion/migration and metastasis. On the other hand, the dysfunction of PTPRT activates the STAT3 pathway, which promotes the gene transcription and leads to cell survival, proliferation, migration, and metastasis.

Text mining of the figure suggests these Homo sapiens genes: STAT3, JAK2, PTPRT, HGF, MMP2
